Pathway: pyridoxine 5'-phosphate biosynthesis
Organism: Brucella melitensis biotype 2 (strain ATCC 23457)

Class: Cofactor biosynthesis

Sub-pathway: pyridoxine 5'-phosphate from D-erythrose 4-phosphate
Step 5 of 5: Pyridoxine 5'-phosphate synthase, gene pdxJ (BMEA_A1432), UniProt C0RE25, EC 2.6.99.2
  3-amino-2-oxopropyl phosphate + 1-deoxy-D-xylulose 5-phosphate = pyridoxine 5'-phosphate + phosphate + 2 H2O + H(+) [RHEA:15265]
  Location: Cytoplasm
  Function: Catalyzes the complicated ring closure reaction between the two acyclic compounds 1-deoxy-D-xylulose-5-phosphate (DXP) and 3-amino-2-oxopropyl phosphate (1-amino-acetone-3-phosphate or AAP) to form pyridoxine 5'-phosphate (PNP) and inorganic phosphate.
  Evidence for the pathway: by sequence model
